ADCY7 (Homo sapiens): relations recorded in Comparative Toxicogenomics Database
Pathway Commons computed the links between genes from records about chemicals. Many just mean that two genes share a chemical or a treatment in the cited papers.

ADCY7 has its expression controlled by NOG [PMID 27188386]; TGFB1 [PMID 30165855].
ADCY7 has its state changed by AQP7 [PMID 11972053, 32406909]; AQP9 [PMID 11972053, 19341753, 32406909]; AS3MT [PMID 28537708, 32406909]; CTSL [PMID 23968587, 32406909]; GSTO1 [PMID 16930657, 32406909]; PNP [PMID 12928150, 19248796, 32406909]; SLCO1B1 [PMID 16479312, 32406909].
ADCY7 is affected by 17beta-estradiol [PMID 30165855]; 8-Br-cAMP [PMID 22079614]; Aflatoxin B2 alpha [PMID 30157460]; CGP 52608 [PMID 28238834]; Lactic Acid [PMID 30851411]; N(alpha)-methyl-L-tryptophan [PMID 31054353]; S-(1,2-dichlorovinyl)-L-cysteine [PMID 35811015]; acrolein [PMID 32699268]; aflatoxin B1 [PMID 30157460]; albendazole [PMID 16861626]; all-trans-retinoic acid [PMID 23724009]; alpha-pinene [PMID 32699268]; arsenite(3-) [PMID 32406909]; benzo[a]pyrene [PMID 22228805, 22316170, 30157460, 32234424]; benzo[e]pyrene [PMID 30157460]; cadmium atom [PMID 24376830]; calcitriol [PMID 26485663]; cyclosporin A [PMID 20106945, 25562108]; dicrotophos [PMID 28302478]; dorsomorphin [PMID 27188386]; doxorubicin [PMID 29803840]; entinostat [PMID 27188386]; genistein [PMID 22228119]; ivermectin [PMID 16861626]; lipopolysaccharide [PMID 35811015].
ADCY7 is affected by methapyrilene [PMID 30157460]; methylmercury chloride [PMID 23179753]; nickel sulfate [PMID 16780908]; ozone [PMID 32699268]; paracetamol [PMID 29067470]; phenylmercury acetate [PMID 26272509, 27188386]; thimerosal [PMID 27188386]; trichostatin A [PMID 24935251]; tris(2-butoxyethyl) phosphate [PMID 29024780]; urethane [PMID 28818685]; valproic acid [PMID 23179753, 24935251, 25979313, 29154799, 32428529]; volatile organic compound [PMID 32699268]; vorinostat [PMID 18769122].
ADCY7 is in a complex with G3BP1; RORA.